Ortholog: transcriptional regulator of LEE operons
KEGG ortholog K20552
Symbol: ler

Pathways
- Two-component system (map02020)
- Quorum sensing (map02024)

Cross-references
- COG: COG2916

References
- Rocha SP et al. Atypical enteropathogenic Escherichia coli that contains functional locus of enterocyte effacement genes can be attaching-and-effacing negative in cultured epithelial cells. Infect Immun 79:1833-41 (2011) doi:10.1128/IAI.00693-10
